EMB: pathway-derived functional interactions
Reactome functional interaction network. Organism: Homo sapiens.

EMB is functionally linked, without direction, to [same complex] SLC16A7.